Organism: Homo sapiens
Source: DisGeNet, disease

Members (2):
- GPIHBP1, LMF1

Category: Chylomicronemia syndrome